A biochemical reaction

## Equation
Benzene-1,2,4-triol + Oxygen <=> 3-Hydroxy-cis,cis-muconate

## Compounds
  Oxygen (C00007, O2)
  Benzene-1,2,4-triol (C02814, C6H6O3)
  3-Hydroxy-cis,cis-muconate (C03676, C6H6O5)

## Substrate-product pairs
  Benzene-1,2,4-triol / 3-Hydroxy-cis,cis-muconate (RC00388)

## Pathways
  Benzoate degradation (map00362)
  Metabolic pathways (map01100)
  Microbial metabolism in diverse environments (map01120)

The reaction described above: benzene-1,2,4-triol:oxygen 1,2-oxidoreductase (decyclizing)
KEGG reaction R04061

## Enzymes
  hydroxyquinol 1,2-dioxygenase (EC 1.13.11.37)

## Orthologs
  hydroxyquinol 1,2-dioxygenase (chqB, K04098)

## Cross-references
  RHEA: 19444 35598
